Organism: Oryza sativa subsp. japonica (Rice)

Sub-pathway: S-adenosyl-L-methionine from L-methionine
Step 1 of 1: S-adenosylmethionine synthase 3, gene METK3 (Os01g0293000), UniProt Q9LGU6, EC 2.5.1.6
  L-methionine + ATP + H2O = S-adenosyl-L-methionine + phosphate + diphosphate [RHEA:21080]
  Cofactors: Mn(2+), Mg(2+), Co(2+), K(+)
  Location: Cytoplasm
  Evidence for the pathway: by similarity
Step 1 of 1: S-adenosylmethionine synthase 1, gene SAM1 (Os05g0135700), UniProt Q0DKY4, EC 2.5.1.6
  L-methionine + ATP + H2O = S-adenosyl-L-methionine + phosphate + diphosphate [RHEA:21080]
  Cofactors: Mn(2+), Mg(2+), Co(2+), K(+)
  Location: Cytoplasm
  Function: Catalyzes the formation of S-adenosylmethionine from methionine and ATP. The reaction comprises two steps that are both catalyzed by the same enzyme: formation of S-adenosylmethionine (AdoMet) and triphosphate, and subsequent hydrolysis of the triphosphate.
  Evidence for the pathway: by similarity
Step 1 of 1: S-adenosylmethionine synthase 2, gene SAM2 (Os01g0323600), UniProt P93438, EC 2.5.1.6
  L-methionine + ATP + H2O = S-adenosyl-L-methionine + phosphate + diphosphate [RHEA:21080]
  Cofactors: Mn(2+), Mg(2+), Co(2+), K(+)
  Location: Cytoplasm
  Evidence for the pathway: by similarity

Pathway: S-adenosyl-L-methionine biosynthesis (amino-acid biosynthesis) in Oryza sativa subsp. japonica (Rice).
